Glycerol degradation via glycerol kinase pathway in Escherichia coli (strain 55989 / EAEC)

Class: Polyol metabolism

Sub-pathway: sn-glycerol 3-phosphate from glycerol
Step 1 of 1: Glycerol kinase, gene glpK (EC55989_4404), UniProt B7LA23, EC 2.7.1.30
  glycerol + ATP = sn-glycerol 3-phosphate + ADP + H(+) [RHEA:21644]
  Regulation: Activity of this regulatory enzyme is affected by several metabolites. Allosterically and non-competitively inhibited by fructose 1,6-bisphosphate (FBP) and unphosphorylated phosphocarrier protein EIIA-Glc (III-Glc), an integral component of the bacterial phosphotransferase (PTS) system.
  Function: Key enzyme in the regulation of glycerol uptake and metabolism. Catalyzes the phosphorylation of glycerol to yield sn-glycerol 3-phosphate.
  Evidence for the pathway: by sequence model

Sub-pathway: glycerone phosphate from sn-glycerol 3-phosphate (anaerobic route)
Step 1 of 1: Anaerobic glycerol-3-phosphate dehydrogenase subunit B, gene glpB (EC55989_2491), UniProt B7LAR0, EC 1.1.5.3
  a quinone + sn-glycerol 3-phosphate = dihydroxyacetone phosphate + a quinol [RHEA:18977]
  Cofactors: FMN
  Function: Conversion of glycerol 3-phosphate to dihydroxyacetone. Uses fumarate or nitrate as electron acceptor.
  Evidence for the pathway: by sequence model
